Schematic diagram indicating how SP protects ALD mice via the multi-target regulation of the CYP2E1/Keap1/NFKB signaling pathway
Sugarcane Molasses Polyphenol Extract Attenuates Alcohol-Induced Chronic Liver Damage via Antioxidant, Anti-Inflammatory, and CYP2E1/Keap1/NF-κB Pathway Modulation. Min Wang, et al. Nutrients. 2025 May;17(9). PMC12073286, F8

A schematic diagram indicating how SP protects ALD mice via the multi-target regulation of the CYP2E1/Keap1/NF-κB signaling pathway. Note: Red arrows represent alcohol-induced changes and green arrows represent the moderating effect of SP

Candidate Homo sapiens genes, from OCR of the figure and alias matching: KEAP1, CYP2E1, CAT
